MNXR157582: Galactolipid galactosyltransferase(20:5(5Z,8Z,11Z,14Z,17Z)/16:2(9Z,12Z))

Reaction: 1,2-Diacyl-sn-glycerol(16:1(9Z)/16:0) (MNXM1091520) + Digalactosyl-diacylglycerol(20:5(5Z,8Z,11Z,14Z,17Z)/16:2(9Z,12Z)) (MNXM1092846) = 1,2-Diacyl-3-O-galactosyl-sn-glycerol(16:1(9Z)/16:0) (MNXM1093366) + 1,2-Diacyl-3-O-galactosyl-sn-glycerol(20:5(5Z,8Z,11Z,14Z,17Z)/16:2(9Z,12Z)) (MNXM1093379)
Not balanced or not checked.
Compounds:
- 1,2-Diacyl-sn-glycerol(16:1(9Z)/16:0) (MNXM1091520; biggM:12dgr1619Z160)
- Digalactosyl-diacylglycerol(20:5(5Z,8Z,11Z,14Z,17Z)/16:2(9Z,12Z)) (MNXM1092846; biggM:dgdg205n3162n4)
- 1,2-Diacyl-3-O-galactosyl-sn-glycerol(16:1(9Z)/16:0) (MNXM1093366; biggM:mgdg1619Z160)
- 1,2-Diacyl-3-O-galactosyl-sn-glycerol(20:5(5Z,8Z,11Z,14Z,17Z)/16:2(9Z,12Z)) (MNXM1093379; biggM:mgdg205n3162n4)

The same reaction in each source database:
- BiGG GGGT_EPA_HDDE_3_h (Galactolipid galactosyltransferase(20:5(5Z,8Z,11Z,14Z,17Z)/16:2(9Z,12Z))): 1,2-Diacyl-sn-glycerol(16:1(9Z)/16:0) + Digalactosyl-diacylglycerol(20:5(5Z,8Z,11Z,14Z,17Z)/16:2(9Z,12Z)) = 1,2-Diacyl-3-O-galactosyl-sn-glycerol(16:1(9Z)/16:0) + 1,2-Diacyl-3-O-galactosyl-sn-glycerol(20:5(5Z,8Z,11Z,14Z,17Z)/16:2(9Z,12Z))
